Reactions of EC class 2.7.1 outside named pathways (BKMS-react) (part 2 of 2)

- 1-phosphatidylinositol 4-kinase (EC 2.7.1.67): 1-acyl-2-arachidonoyl-phosphatidylinositol + ATP = 1-acyl-2-arachidonoyl-phosphatidylinositol 4-phosphate + ADP + H+
   note: natural substrates, generic
   ids: MetaCyc RXN-20526
- 1-phosphatidylinositol-4-phosphate 5-kinase (EC 2.7.1.68): 1-acyl-2-arachidonoyl-phosphatidylinositol 4-phosphate + ATP = 1-acyl-2-arachidonoyl-sn-glycero-3-phospho-D-myo-inositol 4,5-bisphosphate + ADP + H+
   note: natural substrates, generic
   ids: MetaCyc RXN-20527
- amicoumacin kinase (EC 2.7.1.230): ATP + amicoumacin B = ADP + amicoumacin B 2-phosphate + H+
   note: natural substrates
   ids: MetaCyc RXN-20942
- inositol phosphorylceramide synthase (EC 2.7.1.227): 1-phosphatidyl-1D-myo-inositol + ceramide = 1,2-diacyl-sn-glycerol + inositol-phosphoceramide
   note: natural substrates, generic
   ids: MetaCyc RXN-21845
-  (EC 2.7.1): ATP + chloramphenicol = ADP + 3'-O-phospho-chloramphenicol + H+
   note: natural substrates
   ids: MetaCyc RXN-22003
- lipopolysaccharide core heptose(I) kinase (EC 2.7.1.235): alpha-Hep-(1rarr3)-alpha-Hep-(1rarr5)-[alpha-Kdo-(2rarr4)]-alpha-Kdo-(2rarr6)-[lipid A] + ATP = alpha-Hep-(1rarr3)-4-O-phospho-alpha-Hep-(1rarr5)-[alpha-Kdo-(2rarr4)]-alpha-Kdo-(2rarr6)-[lipid A] + ADP + H+
   note: natural substrates
   ids: MetaCyc RXN-22478
- NAD+ 3'-kinase (EC 2.7.1.236): ATP + nicotinate adenine dinucleotide = ADP + nicotinate-adenine dinucleotide 3'-phosphate + H+
   note: natural substrates, nucleotide
   ids: MetaCyc RXN-22704
-  (EC 2.7.1.M29): NAD+ + polyphosphate = NADP+ + polyphosphate
   note: natural substrates, generic, polymer
   ids: MetaCyc RXN-22999
-  (EC 2.7.1.M29): NADH + polyphosphate = NADPH + polyphosphate
   note: natural substrates, generic, polymer
   ids: MetaCyc RXN-23000
-  (EC 2.7.1): isopentenyl alcohol + ATP = 3-methylbut-3-en-1-yl phosphate + ADP + H+
   note: natural substrates
   ids: MetaCyc RXN-23339
-  (EC 2.7.1): D-myo-inositol (1,4,5,6)-tetrakisphosphate + ATP = H+ + D-myo-inositol (1,2,4,5,6)-pentakisphosphate + ADP
   note: natural substrates
   ids: MetaCyc RXN-7182
-  (EC 2.7.1): D-myo-inositol (1,3,4,6)-tetrakisphosphate + ATP = H+ + 1D-myo-inositol (1,2,3,4,6)-pentakisphosphate + ADP
   note: natural substrates
   ids: MetaCyc RXN-7185
- protein-Npi-phosphohistidine-N-acetylmuramate phosphotransferase (EC 2.7.1.192): [HPr protein]-Npi-phospho-L-histidine + N-acetyl-D-muramate = N-acetyl-D-muramate 6-phosphate + [HPr]-L-histidine
   note: natural substrates, protein
   ids: MetaCyc RXN0-17
- protein-Npi-phosphohistidine-2-O-alpha-mannosyl-D-glycerate phosphotransferase (EC 2.7.1.195): [HPr protein]-Npi-phospho-L-histidine + 2-O-(alpha-D-mannosyl)-D-glycerate = 2-O-(6-phospho-alpha-D-mannosyl)-D-glycerate + [HPr]-L-histidine
   note: natural substrates, protein
   ids: MetaCyc RXN0-2522
- lipopolysaccharide core heptose(I) kinase (EC 2.7.1.235): glucosyl-(heptosyl)2-Kdo2-lipid A + ATP = H+ + glucosyl-(heptosyl)2-Kdo2-lipid A-phosphate + ADP
   note: natural substrates
   ids: MetaCyc RXN0-5121
-  (EC 2.7.1): phosphatidylglycerol + ATP = phosphatidylglycerophosphate + ADP + H+
   note: natural substrates, generic
   ids: MetaCyc RXN0-5223
-  (EC 2.7.1): 4-hydroxy-L-threonine + ATP = H+ + 4-phosphooxy-L-threonine + ADP
   note: natural substrates
   ids: MetaCyc RXN0-6564
- tagatose kinase (EC 2.7.1.101): D-tagatofuranose + ATP = H+ + D-tagatofuranose 6-phosphate + ADP
   note: natural substrates
   ids: MetaCyc TAGATOSE-KINASE-RXN
-  (EC 2.7.1): arbutin + [HPr protein]-Npi-phospho-L-histidine = arbutin 6-phosphate + [HPr]-L-histidine
   note: natural substrates, protein
   ids: MetaCyc TRANS-RXN-1531
- protein-Npi-phosphohistidine-D-glucose phosphotransferase (EC 2.7.1.199): [HPr protein]-Npi-phospho-L-histidine + salicin = salicin 6-phosphate + [HPr]-L-histidine
   note: natural substrates, protein
   ids: MetaCyc TRANS-RXN-153A
- protein-Npi-phosphohistidine-N,N'-diacetylchitobiose phosphotransferase (EC 2.7.1.196): [HPr protein]-Npi-phospho-L-histidine + N,N'-diacetylchitobiose = N,N'-diacetylchitobiose 6'-phosphate + [HPr]-L-histidine
   note: natural substrates, protein
   ids: MetaCyc TRANS-RXN-155B
- protein-Npi-phosphohistidine-D-mannitol phosphotransferase (EC 2.7.1.197): [HPr protein]-Npi-phospho-L-histidine + D-mannitol = D-mannitol 1-phosphate + [HPr]-L-histidine
   note: natural substrates, protein
   ids: MetaCyc TRANS-RXN-156
- protein-Npi-phosphohistidine-N-acetyl-D-glucosamine phosphotransferase (EC 2.7.1.193): [HPr protein]-Npi-phospho-L-histidine + N-acetyl-D-glucosamine = [HPr]-L-histidine + N-acetyl-D-glucosamine 6-phosphate
   note: natural substrates, protein
   ids: MetaCyc TRANS-RXN-167
- protein-Npi-phosphohistidine-D-mannose phosphotransferase (EC 2.7.1.191): [HPr protein]-Npi-phospho-L-histidine + D-glucosamine = D-glucosamine 6-phosphate + [HPr]-L-histidine
   note: natural substrates, protein
   ids: MetaCyc TRANS-RXN-167A
- protein-Npi-phosphohistidine-trehalose phosphotransferase (EC 2.7.1.201): [HPr protein]-Npi-phospho-L-histidine + alpha,alpha-trehalose = alpha,alpha-trehalose 6-phosphate + [HPr]-L-histidine
   note: natural substrates, protein
   ids: MetaCyc TRANS-RXN-168
- protein-Npi-phosphohistidine-D-sorbitol phosphotransferase (EC 2.7.1.198): [HPr protein]-Npi-phospho-L-histidine + D-sorbitol = D-sorbitol 6-phosphate + [HPr]-L-histidine
   note: natural substrates, protein
   ids: MetaCyc TRANS-RXN-169
-  (EC 2.7.1): [HPr protein]-Npi-phospho-L-histidine + D-fructose = D-fructose 6-phosphate + [HPr]-L-histidine
   note: natural substrates, protein
   ids: MetaCyc TRANS-RXN-485
- protein-Npi-phosphohistidine-D-glucose phosphotransferase (EC 2.7.1.199): [HPr protein]-Npi-phospho-L-histidine + 2-deoxy-D-glucose = [HPr]-L-histidine + 2-deoxy-D-glucose 6-phosphate
   note: natural substrates, protein
   ids: MetaCyc TRANS-RXN0-540
- deoxycytidine kinase (EC 2.7.1.74): NTP + 2',3'-dideoxycytidine = NDP + 2',3'-dideoxycytidine 5'-phosphate
   note: natural substrates, generic
   ids: BRENDA BS357772
- broad specificity nucleoside kinase (EC 2.7.1.B20): NTP + nucleoside = NDP + nucleoside 5'-phosphate
   note: natural substrates, generic, nucleotide
   ids: BRENDA BR51128
- deoxycytidine kinase (EC 2.7.1.74): NTP + 1-beta-D-arabinosylcytosine = NDP + 1-beta-D-arabinosylcytosine 5'-phosphate
   note: natural substrates, generic
   ids: BRENDA BS386622
- deoxycytidine kinase (EC 2.7.1.74): NTP + (-)-beta-2',3'-dideoxy-3'-thiacytidine = NDP + (-)-beta-2',3'-dideoxy-3'-thiacytidine 5'-phosphate
   note: natural substrates, generic
   ids: BRENDA BS386620
- deoxycytidine kinase (EC 2.7.1.74): NTP + 2-chloro-9-(2-deoxy-2-fluoro-beta-D-arabinofuranosyl)-9H-purin-6-amine = NDP + 2-chloro-9-(2-deoxy-2-fluoro-beta-D-arabinofuranosyl)-9H-purin-6-amine 5'-phosphate
   note: natural substrates, generic
   ids: BRENDA BS386630
- protein-Npi-phosphohistidine-D-fructose phosphotransferase (EC 2.7.1.202): [IIA-FPr diphosphoryl transfer protein]-Npi-phospho-L-histidine + D-fructose[side 1] = [IIA-FPr diphosphoryl transfer protein]-L-histidine + D-fructose 1-phosphate[side 2]
   note: natural substrates
   ids: BRENDA BS434901
- protein-Npi-phosphohistidine-D-fructose phosphotransferase (EC 2.7.1.202): [protein HPr]-Npi-phospho-L-histidine + D-fructose[side 1] = [protein HPr]-L-histidine + D-fructose 1-phosphate[side 2]
   note: natural substrates
   ids: BRENDA BS434903
- protein-Npi-phosphohistidine-trehalose phosphotransferase (EC 2.7.1.201): [protein]-Npi-phospho-L-histidine + alpha,alpha-trehalose[side 1] = [protein]-L-histidine + alpha,alpha-trehalose 6-phosphate[side 2]
   note: natural substrates
   ids: BRENDA BR51608
- protein-Npi-phosphohistidine-D-glucose phosphotransferase (EC 2.7.1.199): [protein]-Npi-phospho-L-histidine + methyl alpha-D-glucoside[side 1] = [protein]-L-histidine + methyl alpha-D-glucose 6-phosphate[side 2]
   note: natural substrates
   ids: BRENDA BS434926
- pantothenate kinase (EC 2.7.1.33): polyphosphate(n) + (R)-pantothenate = polyphosphate(n-1) + (R)-4'-phosphopantothenate
   note: natural substrates
   ids: BRENDA BS457242
- 2'-phosphotransferase (EC 2.7.1.160): 2'-phospho-[ligated tRNA] + NAD+ = mature tRNA + ADP-ribose 1'',2''-phosphate + nicotinamide
   note: natural substrates, nucleotide
   ids: BRENDA BR48749
- 2'-phosphotransferase (EC 2.7.1.160): 2'-phospho-(ligated tRNA) + NAD+ = mature tRNA + ADP-ribose 1'',2''-phosphate + nicotinamide + H+
   note: natural substrates, generic, nucleotide
   ids: BRENDA BS394633
- protein-Npi-phosphohistidine-D-mannitol phosphotransferase (EC 2.7.1.197): [protein]-Npi-phospho-L-histidine + D-mannitol[side 1] = [protein]-L-histidine + D-mannitol 1-phosphate[side 2]
   note: natural substrates
   ids: BRENDA BR51604
- protein-Npi-phosphohistidine-D-mannitol phosphotransferase (EC 2.7.1.197): [heat stable phosphocarrier protein HPr]-Npi-phospho-L-histidine + D-mannitol[side 1] = [heat stable phosphocarrier protein HPr]-L-histidine + D-mannitol 1-phosphate[side 2]
   note: natural substrates
   ids: BRENDA BS434897
- protein-Npi-phosphohistidine-D-mannitol phosphotransferase (EC 2.7.1.197): [heat-stable phosphocarrier protein]-Npi-phospho-L-histidine + D-mannitol[side 1] = [heat-stable phosphocarrier protein]-L-histidine + D-mannitol 1-phosphate[side 2]
   note: natural substrates
   ids: BRENDA BS434898
- protein-Npi-phosphohistidine-D-mannitol phosphotransferase (EC 2.7.1.197): [protein HPr]-Npi-phospho-L-histidine + D-mannitol[side 1] = [protein HPr]-L-histidine + D-mannitol 1-phosphate[side 2]
   note: natural substrates
   ids: BRENDA BS434904
- protein-Npi-phosphohistidine-N-acetylmuramate phosphotransferase (EC 2.7.1.192): [protein]-Npi-phospho-L-histidine + N-acetylmuramate[side 1] = [protein]-L-histidine + N-acetylmuramate 6-phosphate[side 2]
   note: natural substrates
   ids: BRENDA BS434929
- acyl-phosphate-hexose phosphotransferase (EC 2.7.1.61): D-glucose + acetyl phosphate = D-glucose 6-phosphate + acetate
   note: natural substrates
   ids: BRENDA BS353936
- pyruvate kinase (EC 2.7.1.40): TDP + phosphoenolpyruvate = TTP + pyruvate
   note: natural substrates
   ids: BRENDA BS357570
- aminoglycoside 3'-phosphotransferase (EC 2.7.1.B26): GTP + gentamicin JI-20A = GDP + gentamicin JI-20A 3'-phosphate
   note: natural substrates
   ids: BRENDA BR51553
- ribosylnicotinamide kinase (EC 2.7.1.22): GTP + 1-(beta-D-ribofuranosyl)-nicotinamide = GDP + beta-nicotinamide D-ribonucleotide
   note: natural substrates, nucleotide
   ids: BRENDA BS458637
- aminoglycoside 2''-phosphotransferase (EC 2.7.1.190): GTP + gentamicin C1 = GDP + gentamicin C1 2''-phosphate
   note: natural substrates
   ids: BRENDA BS458640
- aminoglycoside 2''-phosphotransferase (EC 2.7.1.190): GTP + hygromycin = GDP + hygromycin 2''-phosphate
   note: natural substrates
   ids: BRENDA BS458643
- aminoglycoside 2''-phosphotransferase (EC 2.7.1.190): GTP + isepamycin = GDP + isepamycin 2''-phosphate
   note: natural substrates
   ids: BRENDA BS458644
- aminoglycoside 2''-phosphotransferase (EC 2.7.1.190): GTP + lividomycin = GDP + lividomycin 2''-phosphate
   note: natural substrates
   ids: BRENDA BS458645
- aminoglycoside 2''-phosphotransferase (EC 2.7.1.190): GTP + neomycin = GDP + neomycin 2''-phosphate
   note: natural substrates
   ids: BRENDA BS458647
- aminoglycoside 2''-phosphotransferase (EC 2.7.1.190): GTP + neomycin B = GDP + neomycin B 2''-phosphate
   note: natural substrates
   ids: BRENDA BS458646
- aminoglycoside 2''-phosphotransferase (EC 2.7.1.190): GTP + ribostamycin = GDP + ribostamycin 2''-phosphate
   note: natural substrates
   ids: BRENDA BS458649
- aminoglycoside 2''-phosphotransferase (EC 2.7.1.190): GTP + streptomycin = GDP + streptomycin 2''-phosphate
   note: natural substrates
   ids: BRENDA BS458651
- 1-phosphatidylinositol 4-kinase (EC 2.7.1.67): more = more
   note: natural substrates, generic
   ids: BRENDA BS1440
- protein-Npi-phosphohistidine-sucrose phosphotransferase (EC 2.7.1.211): [protein]-Npi-phospho-L-histidine + sucrose[side 1] = [protein]-L-histidine + sucrose 6G-phosphate[side 2]
   note: natural substrates
   ids: BRENDA BR51786
- pantothenate kinase (EC 2.7.1.33): CTP + (R)-pantothenate = CDP + (R)-4'-phosphopantothenate
   note: natural substrates
   ids: BRENDA BS379612
- deoxycytidine kinase (EC 2.7.1.74): UTP + 2',3'-dideoxycytidine = UDP + 2',3'-dideoxycytidine 5'-phosphate
   note: natural substrates
   ids: BRENDA BS380405
- deoxycytidine kinase (EC 2.7.1.74): UTP + clofarabine = UDP + clofarabine 5'-phosphate
   note: natural substrates
   ids: BRENDA BS422138
- deoxycytidine kinase (EC 2.7.1.74): UTP + 2'-deoxy-3'-thiacytidine = UDP + 2'-deoxy-3'-thiacytidine 5'-phosphate
   note: natural substrates
   ids: BRENDA BS380406
- inositol-1,3,4-trisphosphate 5/6-kinase (EC 2.7.1.159): 1D-myo-inositol-3,4,5,6-tetrakisphosphate + ATP = 1D-myo-inositol-1,3,4,6-tetrakisphosphate + ATP
   note: natural substrates
   ids: BRENDA BS394631
- inositol-1,3,4-trisphosphate 5/6-kinase (EC 2.7.1.159): 1D-myo-inositol-1,3,4,5-tetrakisphosphate + ATP = 1D-myo-inositol-1,3,4,6-tetrakisphosphate + ATP
   note: natural substrates
   ids: BRENDA BS394626
- protein-Npi-phosphohistidine-2-O-alpha-mannosyl-D-glycerate phosphotransferase (EC 2.7.1.195): [protein]-Npi-phospho-L-histidine + 2-O-(alpha-D-mannopyranosyl)-D-glycerate [side 1] = [protein]-L-histidine + 2-O-(6-phospho-alpha-D-mannopyranosyl)-D-glycerate [side 2]
   note: natural substrates
   ids: BRENDA BR51602
- protein-Npi-phosphohistidine-N,N'-diacetylchitobiose phosphotransferase (EC 2.7.1.196): [protein]-Npi-phospho-L-histidine + N,N'-diacetylchitobiose[side 1] = [protein]-L-histidine + N,N'-diacetylchitobiose 6'-phosphate[side 2]
   note: natural substrates
   ids: BRENDA BR51603
- protein-Npi-phosphohistidine-D-mannose phosphotransferase (EC 2.7.1.191); protein-Npi-phosphohistidine-D-glucose phosphotransferase (EC 2.7.1.199): [protein]-Npi-phospho-L-histidine + D-fructose[side 1] = [protein]-L-histidine + D-fructose 6-phosphate[side 2]
   note: natural substrates
   ids: BRENDA BS434914
- protein-Npi-phosphohistidine-N-acetyl-D-glucosamine phosphotransferase (EC 2.7.1.193): [protein]-Npi-phospho-L-histidine + N-acetyl-D-glucosamine[side 1] = [protein]-L-histidine + N-acetyl-D-glucosamine 6-phosphate[side2]
   note: natural substrates
   ids: BRENDA BS434928
- protein-Npi-phosphohistidine-N-acetyl-D-glucosamine phosphotransferase (EC 2.7.1.193): [protein]-Npi-phospho-L-histidine + N-acetyl-D-glucosamine[side 1] = [protein]-L-histidine + N-acetyl-D-glucosamine 6-phosphate[side 2]
   note: natural substrates
   ids: BRENDA BR51600
- protein-Npi-phosphohistidine-D-fructose phosphotransferase (EC 2.7.1.202): [protein]-Npi-phospho-L-histidine + D-fructose[side 1] = [protein]-L-histidine + D-fructose 1-phosphate[side 2]
   note: natural substrates
   ids: BRENDA BR51609
- protein-Npi-phosphohistidine-D-galactose phosphotransferase (EC 2.7.1.204): [protein]-Npi-phospho-L-histidine + D-galactose[side 1] = [protein]-L-histidine + D-galactose 6-phosphate[side 2]
   note: natural substrates
   ids: BRENDA BR51611
- protein-Npi-phosphohistidine-D-glucose phosphotransferase (EC 2.7.1.199): [protein]-Npi-phospho-L-histidine + D-glucose[side 1] = [protein]-L-histidine + D-glucose 6-phosphate[side 2]
   note: natural substrates
   ids: BRENDA BR51606
- protein-Npi-phosphohistidine-D-mannose phosphotransferase (EC 2.7.1.191): [protein]-Npi-phospho-L-histidine + D-mannose[side 1] = [protein]-L-histidine + D-mannose 6-phosphate[side 2]
   note: natural substrates
   ids: BRENDA BR51598
- protein-Npi-phosphohistidine-D-mannitol phosphotransferase (EC 2.7.1.197); protein-Npi-phosphohistidine-D-sorbitol phosphotransferase (EC 2.7.1.198); protein-Npi-phosphohistidine-galactitol phosphotransferase (EC 2.7.1.200): [protein]-Npi-phospho-L-histidine + D-sorbitol[side 1] = [protein]-L-histidine + D-sorbitol 6-phosphate[side 2]
   note: natural substrates
   ids: BRENDA BR51605
- protein-Npi-phosphohistidine-N-acetylmuramate phosphotransferase (EC 2.7.1.192): [protein]-Npi-phospho-L-histidine + N-acetyl-D-muramate[side 1] = [protein]-L-histidine + N-acetyl-D-muramate 6-phosphate[side 2]
   note: natural substrates
   ids: BRENDA BR51599
- protein-Npi-phosphohistidine-D-mannose phosphotransferase (EC 2.7.1.191); protein-Npi-phosphohistidine-D-glucose phosphotransferase (EC 2.7.1.199): [protein]-Npi-phospho-L-histidine + 2-deoxy-D-glucose[side 1] = [protein]-L-histidine + 2-deoxy-D-glucose 6-phosphate[side 2]
   note: natural substrates
   ids: BRENDA BS434909
- protein-Npi-phosphohistidine-lactose phosphotransferase (EC 2.7.1.207): [protein]-Npi-phospho-L-histidine + isopropyl beta-D-1-thiogalactopyranoside[side 1] = [protein]-L-histidine + isopropyl beta-D-1-thiogalactopyranose 6'-phosphate[side 2]
   note: natural substrates
   ids: BRENDA BS434921
- protein-Npi-phosphohistidine-D-mannose phosphotransferase (EC 2.7.1.191): [protein]-Npi-phospho-L-histidine + D-glucosaminate[side 1] = [protein]-L-histidine + D-glucosaminate 6-phosphate[side 2]
   note: natural substrates
   ids: BRENDA BS434916
- protein-Npi-phosphohistidine-galactitol phosphotransferase (EC 2.7.1.200): [protein]-Npi-phospho-L-histidine + galactitol[side 1] = [protein]-L-histidine + galactitol 1-phosphate[side 2]
   note: natural substrates
   ids: BRENDA BR51607
- protein-Npi-phosphohistidine-L-sorbose phosphotransferase (EC 2.7.1.206): [protein]-Npi-phospho-L-histidine + L-sorbose[side 1] = [protein]-L-histidine + L-sorbose 1-phosphate[side 2]
   note: natural substrates
   ids: BRENDA BR51613
- protein-Npi-phosphohistidine-D-glucosaminate phosphotransferase (EC 2.7.1.203): [protein]-Npi-phospho-L-histidine + 2-amino-2-deoxy-D-gluconate[side 1] = [protein]-L-histidine + 2-amino-2-deoxy-D-gluconate 6-phosphate[side 2]
   note: natural substrates
   ids: BRENDA BR51610
- protein-Npi-phosphohistidine-lactose phosphotransferase (EC 2.7.1.207): [protein]-Npi-phospho-L-histidine + lactose[side 1] = [protein]-L-histidine + lactose 6'-phosphate[side 2]
   note: natural substrates
   ids: BRENDA BR51614
- protein-Npi-phosphohistidine-maltose phosphotransferase (EC 2.7.1.208): [protein]-Npi-phospho-L-histidine + maltotriose[side 1] = [protein]-L-histidine + maltotriose 6''-phosphate[side 2]
   note: natural substrates
   ids: BRENDA BS458717
- protein-Npi-phosphohistidine-sucrose phosphotransferase (EC 2.7.1.211): [protein]-Npi-phospho-L-histidine + sucrose[side 1] = [protein]-L-histidine + sucrose 6'-phosphate[side 2]
   note: natural substrates
   ids: BRENDA BS458718
- protein-Npi-phosphohistidine-cellobiose phosphotransferase (EC 2.7.1.205): [protein]-Npi-phospho-L-histidine + D-cellobiose[side 1] = [protein]-L-histidine + D-cellobiose 6'-phosphate[side 2]
   note: natural substrates
   ids: BRENDA BS434912
- protein-Npi-phosphohistidine-cellobiose phosphotransferase (EC 2.7.1.205): [protein]-Npi-phospho-L-histidine + cellobiose[side 1] = [protein]-L-histidine + 6-phospho-beta-D-glucosyl-(1->4)-D-glucose[side 2]
   note: natural substrates
   ids: BRENDA BR51612
- N-acetylgalactosamine kinase (EC 2.7.1.157); N-acetylhexosamine 1-kinase (EC 2.7.1.162): ATP + N-acetyl-alpha-D-glucosamine = ADP + N-acetyl-alpha-D-glucosamine 1-phosphate
   note: natural substrates
   ids: BRENDA BS390181
- glycoprotein-mannosyl O6-kinase (EC 2.7.1.183): ATP + O3-[N-acetyl-beta-D-galactosaminyl-(1->3)-N-acetyl-beta-D-glucosaminyl-(1->4)-alpha-D-mannosyl]-L-threonyl/L-seryl-[protein] = ADP + O3-[N-acetyl-beta-D-galactosaminyl-(1->3)-N-acetyl-beta-D-glucosaminyl-(1->4)-alpha-D-(6-phospho)mannosyl]-L-threonyl/L-seryl-[protein]
   note: natural substrates, protein
   ids: BRENDA BR51046
- L-erythrulose 1-kinase (EC 2.7.1.209); D-erythrulose 4-kinase (EC 2.7.1.210): ATP + L-erythrulose = ADP + L-erythrulose 4-phosphate
   note: natural substrates
   ids: BRENDA BS434618
- C7-cyclitol 7-kinase (EC 2.7.1.214): ATP + 1-epi-valienol = ADP + 1-epi-valienol 7-phosphate
   note: natural substrates
   ids: BRENDA BS436294
- autoinducer-2 kinase (EC 2.7.1.189): ATP + 1,2-dideoxy-2-ethylhexo-3,4-diulose = ADP + 1,2-dideoxy-2-ethyl-6-O-phosphonohexo-3,4-diulose
   note: natural substrates
   ids: BRENDA BS432673
- autoinducer-2 kinase (EC 2.7.1.189): ATP + 1,2-dihydroxydecane-3,4-dione = ADP + 2-hydroxy-3,4-dioxodecyl phosphate
   note: natural substrates
   ids: BRENDA BS432677
- autoinducer-2 kinase (EC 2.7.1.189): ATP + 1,2-dihydroxyheptane-3,4-dione = ADP + 2-hydroxy-3,4-dioxoheptyl phosphate
   note: natural substrates
   ids: BRENDA BS432678
- autoinducer-2 kinase (EC 2.7.1.189): ATP + 1,2-dihydroxyhexane-3,4-dione = ADP + 2-hydroxy-3,4-dioxohexyl phosphate
   note: natural substrates
   ids: BRENDA BS432679
- autoinducer-2 kinase (EC 2.7.1.189): ATP + 1,2-dihydroxynonane-3,4-dione = ADP + 2-hydroxy-3,4-dioxononyl phosphate
   note: natural substrates
   ids: BRENDA BS432680
- autoinducer-2 kinase (EC 2.7.1.189): ATP + 1,2-dihydroxyoctane-3,4-dione = ADP + 2-hydroxy-3,4-dioxooctyl phosphate
   note: natural substrates
   ids: BRENDA BS432681
- autoinducer-2 kinase (EC 2.7.1.189): ATP + (4S)-4,5-dihydroxypentane-2,3-dione = ADP + 2-hydroxy-3,4-dioxopentyl phosphate
   note: natural substrates
   ids: BRENDA BS432672
- autoinducer-2 kinase (EC 2.7.1.189): ATP + 4,5-dihydroxypentane-2,3-dione = ADP + 2-hydroxy-3,4-dioxopentyl phosphate
   note: natural substrates
   ids: BRENDA BS432684
- autoinducer-2 kinase (EC 2.7.1.189): ATP + 1,2-dihydroxyundecane-3,4-dione = ADP + 2-hydroxy-3,4-dioxoundecyl phosphate
   note: natural substrates
   ids: BRENDA BS432682
- autoinducer-2 kinase (EC 2.7.1.189): ATP + 1,2-dihydroxy-5-methylhexane-3,4-dione = ADP + 2-hydroxy-5-methyl-3,4-dioxohexyl phosphate
   note: natural substrates
   ids: BRENDA BS432674
- autoinducer-2 kinase (EC 2.7.1.189): ATP + 1,2-dihydroxy-6,6-dimethylheptane-3,4-dione = ADP + 2-hydroxy-6,6-dimethyl-3,4-dioxoheptyl phosphate
   note: natural substrates
   ids: BRENDA BS432675
- autoinducer-2 kinase (EC 2.7.1.189): ATP + 1,2-dihydroxy-6-methylheptane-3,4-dione = ADP + 2-hydroxy-6-methyl-3,4-dioxoheptyl phosphate
   note: natural substrates
   ids: BRENDA BS432676
- autoinducer-2 kinase (EC 2.7.1.189): ATP + 1-cyclopropyl-3,4-dihydroxybutane-1,2-dione = ADP + 4-cyclopropyl-2-hydroxy-3,4-dioxobutyl phosphate
   note: natural substrates
   ids: BRENDA BS432683
- aminoglycoside 2''-phosphotransferase (EC 2.7.1.190): ATP + tobramycin = ADP + tobramycin 2''-phosphate
   note: natural substrates
   ids: BRENDA BS433488
- tetraacyldisaccharide 4'-kinase (EC 2.7.1.130): ATP + (2-N,3-O-bis[(3R)-3-hydroxytetradecanoyl]-beta-D-glucosaminyl)-(1->6)-(2-N,3-O-bis[(3R)-3-hydroxytetradecanoyl]-alpha-D-glucosaminyl phosphate) = ADP + (2-N,3-O-bis[(3R)-3-hydroxytetradecanoyl]-4-O-phospho-beta-D-glucosaminyl)-(1->6)-(2-N,3-O-bis[(3R)-3-hydroxytetradecanoyl]-alpha-D-glucosaminyl phosphate)
   note: natural substrates
   ids: BRENDA BS436291
- apulose kinase (EC 2.7.1.233): ATP + D-apulose = ADP + apulose 4-phosphate
   note: natural substrates
   ids: BRENDA BS458524
- 5-phosphomevalonate 3-kinase (EC 2.7.1.B29): ATP + (R)-5-phosphomevalonate = ADP + (R)-3,5-bisphosphomevalonate
   note: natural substrates
   ids: BRENDA BR53210
- lipopolysaccharide core heptose(I) kinase (EC 2.7.1.B23): ATP + alpha-L-glycero-D-manno-heptosyl-(1->3)-alpha-L-glycero-D-manno-heptosyl-(1->5)-[(3-deoxy-alpha-D-manno-oct-2-ulopyranosylonate)-(2->4)]-(3-deoxy-alpha-D-manno-oct-2-ulopyranosylonate)-(2->6)-2-deoxy-3-O-[(3R)-3-(tetradecanoyloxy)tetradecanoyl]-2-[[(3R)-3-(dodecanoyloxy)tetradecanoyl]amino]-4-O-phospho-beta-D-glucopyranosyl-(1->6)-2-deoxy-3-O-[(3R)-3-hydroxytetradecanoyl]-2-[[(3R)-3-hydroxytetradecanoyl]amino]-1-O-phosphono-alpha-D-glucopyranose = ADP + alpha-L-glycero-D-manno-heptosyl-(1->3)-((4-O-phospho)-alpha-L-glycero-D-manno-heptosyl-(1->5))-[(3-deoxy-alpha-D-manno-oct-2-ulopyranosylonate)-(2->4)]-(3-deoxy-alpha-D-manno-oct-2-ulopyranosylonate)-(2->6)-2-deoxy-3-O-[(3R)-3-(tetradecanoyloxy)tetradecanoyl]-2-[[(3R)-3-(dodecanoyloxy)tetradecanoyl]amino]-4-O-phospho-beta-D-glucopyranosyl-(1->6)-2-deoxy-3-O-[(3R)-3-hydroxytetradecanoyl]-2-[[(3R)-3-hydroxytetradecanoyl]amino]-1-O-phosphono-alpha-D-glucopyranose
   note: natural substrates
   ids: BRENDA BR53332
- lipopolysaccharide core heptose(I) kinase (EC 2.7.1.235): ATP + an L-glycero-beta-D-manno-heptosyl-(1->3)-L-glycero-beta-D-manno-heptosyl-(1->5)-[3-deoxy-alpha-D-manno-oct-2-ulopyranosyl-(2->4)]-3-deoxy-alpha-D-manno-oct-2-ulopyranosyl-(2->6)-[lipid A] = ADP + an L-glycero-beta-D-manno-heptoyl-(1->3)-4-O-phospho-L-glycero-beta-D-manno-heptosyl-(1->5)-[3-deoxy-alpha-D-manno-oct-2-ulopyranosyl-(2->4)]-3-deoxy-alpha-D-manno-oct-2-ulopyranosyl-(2->6)-[lipid A]
   note: natural substrates
   ids: BRENDA BR53370
- uridine/cytidine kinase (EC 2.7.1.48): ATP + 3'-C-ethynyluridine 5'-diphosphate = ADP + 3'-C-ethynyluridine 5'-triphosphate
   note: natural substrates
   ids: BRENDA BS457110
- uridine/cytidine kinase (EC 2.7.1.48): ATP + 3'-C-ethynyluridine 5'-phosphate = ADP + 3'-C-ethynyluridine 5'-diphosphate
   note: natural substrates
   ids: BRENDA BS457111
- uridine/cytidine kinase (EC 2.7.1.48): ATP + 3'-C-ethynylcytidine 5'-phosphate = ADP + 3'-C-ethynylcytidine 5'-diphosphate
   note: natural substrates
   ids: BRENDA BS457108
- glycoprotein-mannosyl O6-kinase (EC 2.7.1.183): ATP + 3-O-[N-acetyl-beta-D-galactosaminyl-(1->3)-N-acetyl-beta-D-glucosaminyl-(1->4)-alpha-D-mannosyl]-L-threonyl-[protein] = ADP + 3-O-[N-acetyl-beta-D-galactosaminyl-(1->3)-N-acetyl-beta-D-glucosaminyl-(1->4)-6-O-phosphono-alpha-D-mannosyl]-L-threonyl-[protein]
   note: natural substrates, protein
   ids: BRENDA BS458505
- protein-fructosamine 3-kinase (EC 2.7.1.171); protein-ribulosamine 3-kinase (EC 2.7.1.172): ATP + (R)-1-(5-(3-amino-4-hydroxy-3-methylbutyl)-1-methyl-1H-pyrrol-2-yl)-4-(p-tolyl)butan-1-one = ADP + (2R)-2-amino-2-methyl-4-(1-methyl)-5-[4-(4-methylphenyl)butanoyl]-1H-pyrrol-2-yl)butyl dihydrogen phosphate
   note: natural substrates
   ids: BRENDA BS458495
- 3-deoxy-D-manno-octulosonic acid kinase (EC 2.7.1.166): 3-deoxy-alpha-D-manno-oct-2-ulopyranosyl-(2->6)-2-deoxy-2-[[(3R)-3-hydroxypentadecanoyl]amino]-3-O-[(3R)-3-hydroxytetradecanoyl]-4-O-phosphono-beta-D-glucopyranosyl-(1->6)-2-deoxy-3-O-[(3R)-3-hydroxytetradecanoyl]-2-[[(3R)-3-hydroxytetradecanoyl]amino]-1-O-phosphono-alpha-D-glucopyranose + ATP = 3-deoxy-4-O-phosphono-alpha-D-manno-oct-2-ulopyranosyl-(2->6)-2-deoxy-2-[[(3R)-3-hydroxypentadecanoyl]amino]-3-O-[(3R)-3-hydroxytetradecanoyl]-4-O-phosphono-beta-D-glucopyranosyl-(1->6)-2-deoxy-3-O-[(3R)-3-hydroxytetradecanoyl]-2-[[(3R)-3-hydroxytetradecanoyl]amino]-1-O-phosphono-alpha-D-glucopyranose + ADP
   note: natural substrates
   ids: BRENDA BS402347
- polymannosyl GlcNAc-diphospho-ditrans,octacis-undecaprenol kinase (EC 2.7.1.181): ATP + alpha-D-Man-(1->2)-alpha-D-Man-(1->2)-alpha-D-Man-(1->3)-alpha-D-Man-(1->3)-[alpha-D-Man-(1->2)-alpha-D-Man-(1->2)-alpha-D-Man-(1->3)-alpha-D-Man-(1->3)]n-alpha-D-Man-(1->3)-alpha-D-Man-(1->3)-alpha-D-GlcNAc-diphospho-ditrans,octacis-undecaprenol = ADP + 3-O-phospho-alpha-D-Man-(1->2)-alpha-D-Man-(1->2)-alpha-D-Man-(1->3)-alpha-D-Man-(1->3)-[alpha-D-Man-(1->2)-alpha-D-Man-(1->2)-alpha-D-Man-(1->3)-alpha-D-Man-(1->3)]n-alpha-D-Man-(1->3)-alpha-D-Man-(1->3)-alpha-D-GlcNAc-diphospho-ditrans,octacis-undecaprenol
   note: natural substrates, polymer
   ids: BRENDA BS421853
- diacylglycerol kinase (ATP) (EC 2.7.1.107): ATP + 1-stearoyl-2-arachidonoyl-sn-glycerol = ADP + 1-stearoyl-2-arachidonoyl-sn-glycerol 3-phosphate
   note: natural substrates
   ids: BRENDA BS356990
- levoglucosan kinase (EC 2.7.1.232): ATP + 1,6-anhydro-beta-D-glucopyranose + H2O = ADP + 6-phospho-alpha-D-glucopyranose
   note: natural substrates
   ids: BRENDA BR52012
- inositol-polyphosphate multikinase (EC 2.7.1.151): 3 ATP + 2 1D-myo-inositol 1,4,5-trisphosphate = 3 ADP + 1D-myo-inositol 1,3,4,5-tetrakisphosphate + 1D-myo-inositol 1,3,4,5,6-pentakisphosphate
   note: natural substrates
   ids: BRENDA BS394717
- inositol-polyphosphate multikinase (EC 2.7.1.151): 2 ATP + 1D-myo-inositol 4,5-bisphosphate = 2 ADP + 1D-myo-inositol 1,3,4,5-tetrakisphosphate
   note: natural substrates
   ids: BRENDA BS394721
- inositol-pentakisphosphate 2-kinase (EC 2.7.1.158): 1D-myo-inositol 1,4,6-trisphosphate + ATP = 1D-myo-inositol 1,2,4,6-tetrakisphosphate + ADP
   note: natural substrates
   ids: BRENDA BS394623
- inositol-polyphosphate multikinase (EC 2.7.1.151): 2 ATP + 1D-myo-inositol 1,3,4,5-tetrakisphosphate + 1D-myo-inositol 1,4,5,6-tetrakisphosphate = 2 ADP + 2 1D-myo-inositol 1,3,4,5,6-pentakisphosphate
   note: natural substrates
   ids: BRENDA BS394712
- thymidine kinase (EC 2.7.1.21); 2'-deoxyadenosine kinase (EC 2.7.1.76); deoxyguanosine kinase (EC 2.7.1.113); deoxynucleoside kinase (EC 2.7.1.145): ATP + deoxyinosine = ADP + dIMP
   note: natural substrates
   ids: BRENDA BS357076
- inositol-polyphosphate multikinase (EC 2.7.1.151): myo-inositol triphosphate + ATP = myo-inositol tetrakisphosphate + ADP
   note: natural substrates
   ids: BRENDA BS259658
- hexokinase (EC 2.7.1.1): ATP + hexose = ADP + hexose 6-phosphate
   note: natural substrates, generic
   ids: BRENDA BS378520
- ceramide kinase (EC 2.7.1.138): ATP + C16-ceramide = ADP + C16-ceramide 1-phosphate
   note: natural substrates, generic
   ids: BRENDA BS379265
- N-acetylgalactosamine kinase (EC 2.7.1.157): ATP + N-acetyl-alpha-D-galactosamine = ADP + N-acetyl-alpha-D-galactosamine 1-phosphate
   note: natural substrates
   ids: BRENDA BR48631
- polynucleotide 5'-hydroxyl-kinase (EC 2.7.1.78): ATP + 5'-OH DNA = ADP + 5'-phospho-DNA
   note: natural substrates, nucleotide
   ids: BRENDA BS407113
- inositol-tetrakisphosphate 1-kinase (EC 2.7.1.134); inositol-1,3,4-trisphosphate 5/6-kinase (EC 2.7.1.159): 1D-myo-inositol-1,4,6-trisphosphate + 1D-myo-inositol-3,4,6-trisphosphate + 2 ATP = 2 1D-myo-inositol-1,3,4,6-tetrakisphosphate + 2 ADP
   note: natural substrates
   ids: BRENDA BS394630
- polynucleotide 5'-hydroxyl-kinase (EC 2.7.1.78): ATP + 5'-dephospho-RNA = ADP + 5'-phospho-RNA
   note: natural substrates, generic
   ids: BRENDA BS357932
- polynucleotide 5'-hydroxyl-kinase (EC 2.7.1.78): ATP + 5'-OH RNA = ADP + 5'-phospho-RNA
   note: natural substrates, generic, nucleotide
   ids: BRENDA BS407114
- inositol-1,3,4-trisphosphate 5/6-kinase (EC 2.7.1.159): ATP + p53 = ADP + phosphorylated p53
   note: natural substrates
   ids: BRENDA BS378558
- inositol-1,3,4-trisphosphate 5/6-kinase (EC 2.7.1.159): ATP + c-Jun = ADP + phosphorylated c-Jun
   note: natural substrates
   ids: BRENDA BS378473
- inositol-1,3,4-trisphosphate 5/6-kinase (EC 2.7.1.159): ATP + IkappaBalpha = ADP + phosphorylated IkappaBalpha
   note: natural substrates
   ids: BRENDA BS379371
- alkylglycerone kinase (EC 2.7.1.84): ATP + octadecyldihydroxyacetone = ADP + O-octadecyldihydroxyacetone phosphate
   note: natural substrates
   ids: BRENDA BS357962
- phosphatidylinositol-4,5-bisphosphate 3-kinase (EC 2.7.1.153): ATP + Akt = ADP + Akt phosphate
   note: natural substrates
   ids: BRENDA BS410736
- phosphatidylinositol 3-kinase (EC 2.7.1.137): ATP + Akt1 = ADP + Akt1 phosphate
   note: natural substrates
   ids: BRENDA BS410735
- phosphatidylinositol-4,5-bisphosphate 3-kinase (EC 2.7.1.153): ATP + p70S6K = ADP + p70S6K phosphate
   note: natural substrates
   ids: BRENDA BS410742
- protein-fructosamine 3-kinase (EC 2.7.1.171): ATP + [protein]-N5-D-ribulosyl-L-lysine = ADP + [protein]-N5-(O3-phosphono-D-fructosyl)-L-lysine
   note: natural substrates
   ids: BRENDA BS410745
- protein-fructosamine 3-kinase (EC 2.7.1.171); protein-ribulosamine 3-kinase (EC 2.7.1.172): ATP + [protein]-N6-D-psicosyl-L-lysine = ADP + [protein]-N6-(O3-phosphono-D-psicosyl)-L-lysine
   note: natural substrates
   ids: BRENDA BS410747
- ribulokinase (EC 2.7.1.16): ATP + L(or D)-ribulose = ADP + L(or D)-ribulose 5-phosphate
   note: natural substrates
   ids: BRENDA BR47757
- polynucleotide 5'-hydroxyl-kinase (EC 2.7.1.78): ATP + 5'-dsRNA = ADP + 5'-phospho-dsRNA
   note: natural substrates, generic
   ids: BRENDA BS421851
- pyruvate kinase (EC 2.7.1.40): ATP + prothymosin alpha = ADP + phospho-prothymosin alpha
   note: natural substrates
   ids: BRENDA BS421885
- pyruvate kinase (EC 2.7.1.40): ATP + AKT1S1 = ADP + phospho-AKT1S1
   note: natural substrates
   ids: BRENDA BS436313
- C7-cyclitol 7-kinase (EC 2.7.1.214): ATP + valienol = ADP + valienol 7-phosphate
   note: natural substrates
   ids: BRENDA BS436387
- beta-glucoside kinase (EC 2.7.1.85): ATP + gentiobiose = ADP + 6-phospho-beta-D-glucosyl-(1,6)-D-glucose
   note: natural substrates
   ids: BRENDA BS357973
- deoxycytidine kinase (EC 2.7.1.74): ATP + 5-methyldeoxycytidine = ADP + 5-methyl-dCMP
   note: natural substrates
   ids: BRENDA BS421852
- NAD+ 3'-kinase (EC 2.7.1.236): ATP + NAAD+ = ADP + 3'-NAADP+
   note: natural substrates
   ids: BRENDA BS461532
- uridine/cytidine kinase (EC 2.7.1.48): ATP + 1-(3-C-ethynyl-beta-D-ribopentofuranosyl)cytosine = ADP + 1-(3-C-ethynyl-beta-D-ribopentofuranosyl)cytosine 5'-phosphate
   note: natural substrates
   ids: BRENDA BS378417
- uridine/cytidine kinase (EC 2.7.1.48): ATP + 1-(3-C-ethynyl-beta-D-ribopentofuranosyl)uridine = ADP + 1-(3-C-ethynyl-beta-D-ribopentofuranosyl)uridine 5'-phosphate
   note: natural substrates
   ids: BRENDA BS378418
- inositol-polyphosphate multikinase (EC 2.7.1.151): ATP + 1D-myo-inositol 4,5-bisphosphate = ADP + 1D-myo-inositol 3,4,5-trisphosphate
   note: natural substrates
   ids: BRENDA BS378427
- sphingosine kinase (EC 2.7.1.91): ATP + D-erythro-sphingosine = ADP + D-erythro-sphingosine 1-phosphate
   note: natural substrates
   ids: BRENDA BS378493
- deoxyguanosine kinase (EC 2.7.1.113): ATP + dioxolane guanosine = ADP + dioxolane guanosine 5'-phosphate
   note: natural substrates
   ids: BRENDA BS378499
- ceramide kinase (EC 2.7.1.138): ATP + N-hexadecanoyl-sphingenine = ADP + N-hexadecanoyl-sphingenine 1-phosphate
   note: natural substrates
   ids: BRENDA BS378551
- macrolide 2'-kinase (EC 2.7.1.136): ATP + azithromycin = ADP + azithromycin 2'-O-phosphate
   note: natural substrates
   ids: BRENDA BS379259
- macrolide 2'-kinase (EC 2.7.1.136): ATP + clarithromycin = ADP + clarithromycin 2'-O-phosphate
   note: natural substrates
   ids: BRENDA BS379275
- macrolide 2'-kinase (EC 2.7.1.136): ATP + erythromycin = ADP + erythromycin-2'-O-phosphate
   note: natural substrates
   ids: BRENDA BS357250
- macrolide 2'-kinase (EC 2.7.1.136): ATP + roxithromycin = ADP + roxithromycin 2'-O-phosphate
   note: natural substrates
   ids: BRENDA BS379478
- O-phosphoseryl-tRNASec kinase (EC 2.7.1.164): ATP + seryl-tRNASec = ADP + O-phospho-L-seryl-tRNASec
   note: natural substrates, generic, nucleotide
   ids: BRENDA BS398796
- S-methyl-5-thioribose kinase (EC 2.7.1.100): ATP + S-methyl-5-thio-D-ribose = ADP + 5-methyl-5-thio-D-ribose 1-phosphate
   note: natural substrates
   ids: BRENDA BS398751
- 3-deoxy-D-manno-octulosonic acid kinase (EC 2.7.1.166): 3-deoxy-alpha-D-manno-oct-2-ulopyranosyl-(2->6)-2-deoxy-2-[[(3R)-3-hydroxytetradecanoyl]amino]-3-O-[(3R)-3-hydroxytetradecanoyl]-4-O-phosphono-beta-D-glucopyranosyl-(1->6)-2-deoxy-3-O-[(3R)-3-hydroxytetradecanoyl]-2-[[(3R)-3-hydroxytetradecanoyl]amino]-1-O-phosphono-alpha-D-glucopyranose + ATP = 3-deoxy-4-O-phosphono-alpha-D-manno-oct-2-ulopyranosyl-(2->6)-2-deoxy-2-[[(3R)-3-hydroxytetradecanoyl]amino]-3-O-[(3R)-3-hydroxytetradecanoyl]-4-O-phosphono-beta-D-glucopyranosyl-(1->6)-2-deoxy-3-O-[(3R)-3-hydroxytetradecanoyl]-2-[[(3R)-3-hydroxytetradecanoyl]amino]-1-O-phosphono-alpha-D-glucopyranose + ADP
   note: natural substrates
   ids: BRENDA BR49186
- uridine/cytidine kinase (EC 2.7.1.48): ATP + 3'-C-ethynylcytidine 5'-diphosphate = ADP + 3'-C-ethynylcytidine 5'-triphosphate
   note: natural substrates
   ids: BRENDA BS457107
- protein-fructosamine 3-kinase (EC 2.7.1.171): ATP + [protein]-N6-D-fructosyl-L-lysine = ADP + [protein]-N6-(3-O-phospho-D-fructosyl)-L-lysine
   note: natural substrates, protein
   ids: BRENDA BR49472
- protein-Npi-phosphohistidine-maltose phosphotransferase (EC 2.7.1.208): [protein]-Npi-phospho-L-histidine + maltose[side 1] = [protein]-L-histidine + maltose 6'-phosphate[side 2]
   note: natural substrates
   ids: BRENDA BR51615
- FAD:protein FMN transferase (EC 2.7.1.180): FAD + L-threonyl-[protein] = AMP + FMN-L-threonyl-[protein] + H+
   note: natural substrates
   ids: BRENDA BS454393
- FAD:protein FMN transferase (EC 2.7.1.180): FAD + [Klebsiella pneumoniae cytoplasmic fumarate reductase]-L-threonine = [Klebsiella pneumoniae cytoplasmic fumarate reductase]-FMN-L-threonine + AMP
   note: natural substrates, generic
   ids: BRENDA BS458628
- FAD:protein FMN transferase (EC 2.7.1.180): FAD + [Vibrio cholerae protein NqrC]-L-threonine = [Vibrio cholerae protein NqrC]-FMN-L-threonine + AMP
   note: natural substrates
   ids: BRENDA BS458629
- acyl-phosphate-hexose phosphotransferase (EC 2.7.1.61): D-glucose + D-mannose 6-phosphate = D-glucose 6-phosphate + D-mannose
   note: natural substrates
   ids: BRENDA BS353938